Marker-free plastids by repeat-mediated deletion of the marker gene
Plastid Biotechnology: Food, Fuel, and Medicine for the 21st Century. Pal Maliga, et al. Plant Physiol. 2011 Apr;155(4):1501-1510. PMC3091108, F5

Marker-free plastids by repeat-mediated deletion of the marker gene. In the transplastome (T-ptDNA), the aadA marker gene, expressed in the P2/T2 cassette, disrupts the hppd herbicide tolerance gene encoding 4-hydroxyphenylpyruvate dioxygenase (HPPD), an enzyme in the tocopherol biosynthetic pathway. The hppd coding region is flanked by the P1/T1 cassette but is not expressed due to disruption by aadA. Note the 403-nucleotide duplicated segment (darker color) flanking the aadA. Deletion of aadA via the 403-nucleotide repeats (arrowheads) reconstitutes a functional hppd gene enabling the expression of herbicide resistance in seedlings (; for review, see ).

Text mining of the figure suggests these Homo sapiens genes: MPEG1, SPTA1, HPD, CCN6, AGO2, VSX1, HPPD
